Pathway figure: Ingenuity pathway analysis of PKCAlpha-CT regulated, MEF2-targetted cardiac mRNAs
Paper: Receptor-independent Protein Kinase Cα (PKCα) Signaling by Calpain-generated Free Catalytic Domains Induces HDAC5 Nuclear Export and Regulates Cardiac Transcription. Yan Zhang, et al. J Biol Chem. 2011 Jul 29;286(30):26943-26951. PMC3143653, F6
Automatic matches of the figure's words to Homo sapiens gene names (unchecked): SYK, LAT2, TGFB2, TP53, IL4, KIF6, TNF, PPARG, ENO2, AIP, IL13, ATF3, CEBPB, TNS1, SPRR1A

Caption: Ingenuity pathway analysis of PKCα-CT regulated, MEF2-targetted cardiac mRNAs. Ingenuity Pathways Analysis software was used to depict potential signaling pathways involving the 15 putative MEF2 targets among PKCα-CT up-regulated mRNAs. Nine of 15 mRNAs were included in the network. Lines with arrowheads, molecule acts on a target; lines without arrowheads, binding only. Solid lines, direct interaction; dotted lines, indirect interaction. Blue background, regulated putative MEF2 targets; white background, other signaling network members.
